hectochlorin intermediate-[HctF NRPS] 2 (cpd48761) in ModelSEED biochemistry

formula C39H58Cl2N5O16PR2S3, charge 0; SMILES *[NH2+][C@@H](COP(=O)([O-])OCC(C)(C)[C@@H](O)C(=O)NCCC(=O)NCCSC(=O)c1csc(C(O)C(C)(C)OC(=O)c2csc(C(OC(=O)C(C)C(O)CCCC(C)(Cl)Cl)C(C)(C)O)n2)n1)C(*)=O

MetaCyc HctF-PCP2-Intermediate

Formed in:
- NADP + an L-cysteinyl-[PCP2 domain within HctF NRPS] + hectochlorin intermediate-[HctF NRPS] 1 <=> H2O + NADPH + 2 H+ + a holo PCP2 domain within [HctE NRPS] + hectochlorin intermediate-[HctF NRPS] 2 (rxn57862)
Consumed in:
- hectochlorin intermediate-[HctF NRPS] 2 <=> deacetyl-hectochlorin + a holo PCP2 domain within [HctF NRPS] (rxn57526)